Small molecule natural compound agonist of SIRT3 as a therapeutic target for the treatment of intervertebral disc degeneration
Small molecule natural compound agonist of SIRT3 as a therapeutic target for the treatment of intervertebral disc degeneration. Jianle Wang, et al. Exp Mol Med. 2018 Nov;50(11):146. PMC6232087, F8

In vitro, HKL activates SIRT3 via the AMPK-PGC-1α signaling pathway to facilitate anti-oxidation, mitochondrial dynamics and mitophagy to prevent mitochondrial dysfunction. By maintaining mitochondrial homeostasis under oxidative stress, HKL downregulates the expression of apoptosis- and senescence-related phenotypes in TBHP-treated NPCs. In vivo, HKL administration promoted the development of IVDD in the rat model

Possible Homo sapiens genes, matched automatically to the figure's text: SIRT3, PPARGC1A, PRKAA1, PRKAA2, PRKAB1, PRKAB2, PRKAG1, PRKAG2, PRKAG3, CYREN
